Pathway figure: Biosynthetic Pathway of Sarpagine-Ajmaline-Type Alkaloids, (B) Two Different Proposals for the Formation of 17 from 16, and (C) Our Bio-inspired Synthetic Design
Paper: Unified Chemical
Synthesis of Corynanthe-Sarpagine-Ajmaline
Type Monoterpene Indole Alkaloids: A Biomimetic Approach. Ya-Kui Sun, et al. JACS Au. 2025 Sep 16;5(10). PMC12569679, F1

Caption: (A) Biosynthetic Pathway of Sarpagine-Ajmaline-Type Alkaloids, (B) Two Different Proposals for the Formation of 17 from 16, and (C) Our Bio-inspired Synthetic Design
